# DNMT3B
Organism: Homo sapiens
Identifier: Q9UBC3
Protein name: DNA (cytosine-5)-methyltransferase 3B

Regulation collected from pathway and interaction resources:
1. ATM (Serine-protein kinase ATM) acts on DNMT3B [SPIKE; PMID 17525332]
2. EHMT2 (Histone-lysine N-methyltransferase EHMT2) activates DNMT3B [SPIKE; PMID 19308066]
3. MYC (Myc proto-oncogene protein) activates DNMT3B [SPIKE; PMID 17093053]
4. FOXP3 (Forkhead box protein P3) regulates transcription of DNMT3B [HTRIdb; PMID 20554955]
5. RBL2 (Retinoblastoma-like protein 2) represses transcription of DNMT3B [TRRUST; PMID 24316981]
6. SP1 (Transcription factor Sp1) induces transcription of DNMT3B [ExTRI, TRRUST, DoRothEA confidence D; PMID 15362956]
7. SP2 (Transcription factor Sp2) induces transcription of DNMT3B [JASPAR, TRRUST, DoRothEA confidence A; PMID 15362956]
8. SP3 (Transcription factor Sp3) induces transcription of DNMT3B [ExTRI, TRRUST, DoRothEA confidence D; PMID 15362956]
9. hsa-miR-29b targets the mRNA of DNMT3B [miR2Disease, miRDeathDB, miRTarBase, miRecords; PMID 17890317, 18996365, 19211935, 21266537, 23100393, 23179556, 25784815, 26404322, 27832631]
10. hsa-miR-29a-3p targets the mRNA of DNMT3B [miR2Disease, miRTarBase, miRecords; PMID 17890317, 23789939, 33717269]
11. hsa-miR-148b targets the mRNA of DNMT3B [miRTarBase, miRecords; PMID 36959680, 18367714]
12. hsa-miR-148a targets the mRNA of DNMT3B [miRTarBase, miRecords; PMID 18367714]
13. hsa-miR-200b-3p targets the mRNA of DNMT3B [miRTarBase; PMID 23995857]
14. hsa-miR-200c targets the mRNA of DNMT3B [miRTarBase; PMID 23995857]
15. hsa-miR-26a-5p targets the mRNA of DNMT3B [miRTarBase; PMID 24343426]
16. hsa-miR-29b-1-5p targets the mRNA of DNMT3B [miRDeathDB; PMID 17890317]
17. hsa-miR-29b-2* targets the mRNA of DNMT3B [miRDeathDB; PMID 17890317]
18. hsa-miR-29c targets the mRNA of DNMT3B [miR2Disease, miRTarBase, miRecords; PMID 17890317]
19. hsa-miR-369-5p targets the mRNA of DNMT3B [miRTarBase; PMID 21660946]
20. hsa-miR-548ag targets the mRNA of DNMT3B [miRTarBase; PMID 36769291]
21. hsa-miR-613 targets the mRNA of DNMT3B [miRTarBase; PMID 36061358]
22. Binding partners, no direction known: DNMT1 [HINT, HPRD; PMID 12145218, 22094255, 27728808]; DNMT3A [HINT, HPRD, IntAct; PMID 12145218, 32968275, 33961781]; DNMT3L [HINT, HPRD, Lit-BM-17; PMID 12777184, 15105426, 17687327, 24952347, 32083663, 32620778, 37188336, 11934864]; EED [HINT, HPRD, IntAct, SPIKE; PMID 16357870, 22094255, 17145710]; EZH2 [HINT, HPRD, IntAct, SPIKE; PMID 16357870, 22094255, 24074865, 27728808, 17145710]; HDAC1 [HINT, HPRD; PMID 15120635, 16331260, 12202768]; HDAC2 [HPRD, SPIKE; PMID 15120635]; SUMO1 [HPRD, Lit-BM-17, SPIKE; PMID 11735126, 17145710]; UBE2I [HPRD, Lit-BM-17, SPIKE; PMID 11735126, 16713569]

Intercellular roles and location: intracellular